Branched-chain-amino-acid aminotransferase, cytosolic (gene BCAT1, UniProt P54687, HMDBP00301, locus 12p12.1); also called BCAT(c), Protein ECA39

Organism: Homo sapiens
Type: enzyme
EC: 2.6.1.42
Location: Cytoplasm
General function: Involved in catalytic activity
Specific function: Catalyzes the first reaction in the catabolism of the essential branched chain amino acids leucine, isoleucine, and valine.
Domains: Aminotran_4 (PF01063)

Reactions:
reaction R01090 (experimental data)
reaction R02199 (experimental data)
reaction R01214 (experimental data)

Associated metabolites:
alpha-Ketoisovaleric acid; L-Valine (PMID 17554170, 15667998, 17077963); 3-Methyl-2-oxovaleric acid; L-Isoleucine (PMID 12667063, 17554170, 15667998, 14962140, 12147502); Ketoleucine; L-Leucine; Pyridoxal 5'-phosphate; L-Glutamic acid (PMID 17559390); Oxoglutaric acid; Famotidine; Gabapentin

Pathways:
2-Methyl-3-Hydroxybutryl CoA Dehydrogenase Deficiency (SMP00137); 2-Oxocarboxylic acid metabolism (map01210); 3-Hydroxy-3-Methylglutaryl-CoA Lyase Deficiency (SMP00138); 3-hydroxyisobutyric acid dehydrogenase deficiency (SMP00521); 3-hydroxyisobutyric aciduria (SMP00522); 3-Methylcrotonyl Coa Carboxylase Deficiency Type I (SMP00237); 3-Methylglutaconic Aciduria Type I (SMP00139); 3-Methylglutaconic Aciduria Type III (SMP00140); 3-Methylglutaconic Aciduria Type IV (SMP00141); Beta-Ketothiolase Deficiency (SMP00173); Isobutyryl-coa dehydrogenase deficiency (SMP00523); Isovaleric acidemia (SMP00524); Isovaleric Aciduria (SMP00238); Maple Syrup Urine Disease (SMP00199); Methylmalonate Semialdehyde Dehydrogenase Deficiency (SMP00384); Methylmalonic Aciduria (SMP00200); Pantothenate and CoA biosynthesis (map00770); Propionic Acidemia (SMP00236); Valine, leucine and isoleucine biosynthesis (map00290); Valine, leucine and isoleucine degradation (map00280); Valine, leucine and isoleucine degradation (map00280)

Gene Ontology:
Biological process: branched-chain amino acid catabolic process; cellular nitrogen compound metabolic process; cell proliferation; branched-chain amino acid biosynthetic process; G1/S transition of mitotic cell cycle
Cellular component: cytosol
Function: transaminase activity; transferase activity, transferring nitrogenous groups; transferase activity; branched-chain-amino-acid transaminase activity; catalytic activity
Molecular function: L-valine transaminase activity; branched-chain-amino-acid transaminase activity; L-isoleucine transaminase activity; L-leucine transaminase activity
Process: metabolic process; cellular metabolic process; cellular amino acid and derivative metabolic process; cellular amino acid metabolic process; branched chain family amino acid metabolic process

References:
PMID 14702039, PMID 19413330, PMID 16541075, PMID 8692959, PMID 16141215